A drug

## Efficacy
* Active immunization (measles)

## Interactions
* Drug interaction

## Class
* Antiviral
* DG01689  Live vaccine
* DG01687  Parenteral live vaccine

The drug described above: Freeze-dried live attenuated measles vaccine (JP17)
KEGG drug D04866

## Products
* in mixture:

## Classification
* Anatomical Therapeutic Chemical (ATC) classification > J ANTIINFECTIVES FOR SYSTEMIC USE > J07 VACCINES > J07B VIRAL VACCINES > J07BD Measles vaccines > J07BD01 Measles, live attenuated
* USP drug classification > Immunological Agents > Vaccines > Measles virus vaccine live
* Therapeutic category of drugs in Japan > 6  Agents against pathologic organisms and parasites > 63  Biological preparations > 631  Vaccines > 6313  Viral vaccines
* Drugs listed in the Japanese Pharmacopoeia > Chemicals

## Comment
* Therapeutic category:
* ATC code:
* Product:
* D04866<JP>

## Cross-references
* PubChem:
* » Japanese version   » Back
